A drug

## Efficacy
- Antineoplastic

Name of this drug: Mitumprotimut-T (USAN)
KEGG drug D09716

## Comment
- Treatment of follicular B cell non-Hodgkins lymphoma

## Cross-references
- PubChem: 124490456
